Left side:
- [DsbB protein]-disulfide: GENERIC:15887; reactive part L-cystine residue (CHEBI:50058)
- [DsbA protein]-dithiol: GENERIC:15884; reactive part L-cysteine residue (CHEBI:29950, position C1); reactive part L-cysteine residue (CHEBI:29950, position C2)
Right side:
- [DsbA protein]-disulfide: GENERIC:15885; reactive part L-cystine residue (CHEBI:50058)
- [DsbB protein]-dithiol: GENERIC:15886; reactive part L-cysteine residue (CHEBI:29950, position C1); reactive part L-cysteine residue (CHEBI:29950, position C2)
Reaction SMILES (left to right): *N[C@@H](CSSC[C@H](N*)C(*)=O)C(*)=O.*N[C@@H](CS)C(*)=O.*N[C@@H](CS)C(*)=O>>*N[C@@H](CSSC[C@H](N*)C(*)=O)C(*)=O.*N[C@@H](CS)C(*)=O.*N[C@@H](CS)C(*)=O
Status: approved, chemically balanced.

Literature: PMID:18695247, PMID:7568240, PMID:11967064, PMID:19567379, PMID:7615498, PMID:9140064

These participants make up RHEA:61604: [DsbB protein]-disulfide + [DsbA protein]-dithiol = [DsbA protein]-disulfide + [DsbB protein]-dithiol
Cross-references: MetaCyc RXN-20000
Comment: RHEA:61604 part of RHEA:20928
